Protein glycosylation in Trichomonas vaginalis (strain ATCC PRA-98 / G3)

Class: Protein modification

Member: Dolichyl-phosphate beta-glucosyltransferase ALG5A, gene ALG5A, UniProt A2DZE8, EC 2.4.1.117
  a di-trans,poly-cis-dolichyl phosphate + UDP-alpha-D-glucose => a di-trans,poly-cis-dolichyl beta-D-glucosyl phosphate + UDP [RHEA:15401] PMID:18552282
  Location: Endoplasmic reticulum membrane; Single-pass membrane protein
  Function: Dolichyl-phosphate beta-glucosyltransferase involved in the glycosylation of glycoproteins through the synthesis of dolichyl beta-D-glucosyl phosphate which serves as a sugar donor for transfer of three glucose residues to the Man-9-GlcNAc-2-PP-dolichol precursor to N-glycans.
  Evidence for the pathway: experimental (PMID:18552282)
Member: Dolichyl-phosphate beta-glucosyltransferase ALG5B, gene ALG5B, UniProt A2EK20, EC 2.4.1.117
  a di-trans,poly-cis-dolichyl phosphate + UDP-alpha-D-glucose => a di-trans,poly-cis-dolichyl beta-D-glucosyl phosphate + UDP [RHEA:15401] PMID:18552282
  Location: Endoplasmic reticulum membrane; Single-pass membrane protein
  Function: Dolichyl-phosphate beta-glucosyltransferase involved in the glycosylation of glycoproteins through the synthesis of dolichyl beta-D-glucosyl phosphate which serves as a sugar donor for transfer of three glucose residues to the Man-9-GlcNAc-2-PP-dolichol precursor to N-glycans.
  Evidence for the pathway: experimental (PMID:18552282)
Member: Dolichyl-phosphate beta-glucosyltransferase ALG5C, gene ALG5C, UniProt A2ELE6, EC 2.4.1.117
  a di-trans,poly-cis-dolichyl phosphate + UDP-alpha-D-glucose => a di-trans,poly-cis-dolichyl beta-D-glucosyl phosphate + UDP [RHEA:15401] PMID:18552282
  Location: Endoplasmic reticulum membrane; Single-pass membrane protein
  Evidence for the pathway: experimental (PMID:18552282)
Member: Dolichyl-phosphate beta-glucosyltransferase ALG5D, gene ALG5D, UniProt A2E3C6, EC 2.4.1.117
  a di-trans,poly-cis-dolichyl phosphate + UDP-alpha-D-glucose => a di-trans,poly-cis-dolichyl beta-D-glucosyl phosphate + UDP [RHEA:15401] PMID:18552282
  Location: Endoplasmic reticulum membrane; Single-pass membrane protein
  Evidence for the pathway: experimental (PMID:18552282)
Member: Dolichyl-phosphate beta-glucosyltransferase ALG5E, gene ALG5E, UniProt A2DSR8, EC 2.4.1.117
  a di-trans,poly-cis-dolichyl phosphate + UDP-alpha-D-glucose => a di-trans,poly-cis-dolichyl beta-D-glucosyl phosphate + UDP [RHEA:15401] PMID:18552282
  Location: Endoplasmic reticulum membrane; Single-pass membrane protein
  Evidence for the pathway: experimental (PMID:18552282)
